6-methylsulfinylhexyl isothiocyanate
Rattus norvegicus, Comparative Toxicogenomics Database, MeSH C111984

6-methylsulfinylhexyl isothiocyanate results in increased expression of protein:
- Gsta1, Gstp1 (PMID 11706044)

6-methylsulfinylhexyl isothiocyanate results in increased activity of protein:
- Nqo1 (PMID 11706044)

Interactions in context:
- 6-methylsulfinylhexyl isothiocyanate results in increased localization of and results in increased activity of NFE2L2 protein (PMID 11706044)
